Pathway: isopentenyl diphosphate biosynthesis via DXP pathway
Organism: Wolbachia sp. subsp. Drosophila simulans (strain wRi)

Class: Isoprenoid biosynthesis

Sub-pathway: isopentenyl diphosphate from 1-deoxy-D-xylulose 5-phosphate
Step 1 of 6: 1-deoxy-D-xylulose 5-phosphate reductoisomerase, gene dxr (WRi_009400), UniProt C0R414, EC 1.1.1.267
  1-deoxy-D-xylulose 5-phosphate + NADPH + H(+) => 2-C-methyl-D-erythritol 4-phosphate + NADP(+) [RHEA:13717]
  Cofactors: Mg(2+), Mn(2+)
  Evidence for the pathway: by sequence model
Step 3 of 6: 4-diphosphocytidyl-2-C-methyl-D-erythritol kinase, gene ispE (WRi_004260), UniProt C0R2S8, EC 2.7.1.148
  4-CDP-2-C-methyl-D-erythritol + ATP = 4-CDP-2-C-methyl-D-erythritol 2-phosphate + ADP + H(+) [RHEA:18437]
  Evidence for the pathway: by sequence model
Step 5 of 6: 4-hydroxy-3-methylbut-2-en-1-yl diphosphate synthase (flavodoxin), gene ispG (WRi_001360), UniProt C0R5E5, EC 1.17.7.3
  (2E)-4-hydroxy-3-methylbut-2-enyl diphosphate + oxidized [flavodoxin] + H2O + 2 H(+) = 2-C-methyl-D-erythritol 2,4-cyclic diphosphate + reduced [flavodoxin] [RHEA:43604]
  Cofactors: [4Fe-4S] cluster
  Function: Converts 2C-methyl-D-erythritol 2,4-cyclodiphosphate (ME-2,4cPP) into 1-hydroxy-2-methyl-2-(E)-butenyl 4-diphosphate.
  Evidence for the pathway: by sequence model
Step 6 of 6: 4-hydroxy-3-methylbut-2-enyl diphosphate reductase, gene ispH (WRi_012440), UniProt C0R4T5, EC 1.17.7.4
  isopentenyl diphosphate + 2 oxidized [2Fe-2S]-[ferredoxin] + H2O = (2E)-4-hydroxy-3-methylbut-2-enyl diphosphate + 2 reduced [2Fe-2S]-[ferredoxin] + 2 H(+) [RHEA:24488]
  dimethylallyl diphosphate + 2 oxidized [2Fe-2S]-[ferredoxin] + H2O = (2E)-4-hydroxy-3-methylbut-2-enyl diphosphate + 2 reduced [2Fe-2S]-[ferredoxin] + 2 H(+) [RHEA:24825]
  Cofactors: [4Fe-4S] cluster
  Function: Catalyzes the conversion of 1-hydroxy-2-methyl-2-(E)-butenyl 4-diphosphate (HMBPP) into a mixture of isopentenyl diphosphate (IPP) and dimethylallyl diphosphate (DMAPP). Acts in the terminal step of the DOXP/MEP pathway for isoprenoid precursor biosynthesis.
  Evidence for the pathway: by sequence model
